microRNA: hsa-miR-3065-3p
Species: Homo sapiens
Database: miRTarBase
Content: experimentally tested microRNA to target interactions; genes are those of the organism named

Weak evidence from CLASH, PMID 23622248 (1):
RINT1

Weak evidence from HITS-CLIP, PMID 19536157 (16):
ACOX1, ARL6IP4, BTBD9, C8A, CCDC59, COLEC10, DGAT1, ESCO1, GPSM2, IPPK, MAPKBP1, MRPL41, MS4A1, RETSAT, TOGARAM2, TYRO3

Weak evidence from HITS-CLIP, PMID 23313552 (7):
- QPCTL (glutaminyl-peptide cyclotransferase like)
- FBRS (fibrosin)
- MIDN (midnolin)
- RPS24 (ribosomal protein S24)
- MLXIP (MLX interacting protein)
- ITGA5 (integrin subunit alpha 5)
- ZC3H4 (zinc finger CCCH-type containing 4)

Weak evidence from HITS-CLIP, PMID 23824327 (17):
C3orf36 CEP162 COXFA4P1 EIF4EBP2 GJD3 GPC4 GSK3B LRCH3 MYLK4 PIGS RAB11FIP1 RIMS2 SLC26A9 SLC9A8 SLU7 TIAL1 TOR1AIP2

Weak evidence from HITS-CLIP, PMID 24906430 (1):
CLASP1

Weak evidence from HITS-CLIP, PMID 27418678 (1):
PHETA1

Weak evidence from PAR-CLIP, PMID 20371350 (5):
PCARE PPP1R16B TSC22D2 TUBB2A ZNF45

Weak evidence from PAR-CLIP, PMID 21572407 (8):
CBX5, CD2AP, KPNA1, LMNB1, NUCKS1, PEDS1, PEDS1-UBE2V1, UBE2V1

Weak evidence from PAR-CLIP, PMID 22012620 (12):
ENPP2, CHMP3, FJX1, KCNN1, RNF103-CHMP3, TMEM74B, TARS1, SLC7A7, TNFRSF13C, EI24, C21orf91, UNC119B

Weak evidence from PAR-CLIP, PMID 22100165 (1):
- STX16 (syntaxin 16)

Weak evidence from PAR-CLIP, PMID 22291592 (2):
- DCTN5 (dynactin subunit 5)
- TMEM237 (transmembrane protein 237)

Weak evidence from PAR-CLIP, PMID 23446348 (5):
LRRC27, PPIB, RBM4B, UBE2G2, ZNF354B

Weak evidence from PAR-CLIP, PMID 23592263 (18):
EEIG2 ZBTB5 URM1 REL NCS1 WDR26 TET3 C1QTNF6 NAA40 FOS TRAM2 C2orf72 FIZ1 VHL HES4 GRINA CDC25B SLC29A2

Weak evidence from PAR-CLIP, PMID 26701625 (12):
PHACTR4, GNAI3, DENND6A, AGAP1, SLC7A5, ING4, SLC37A2, VPS52, TNRC18, ODAPH, ZBTB7B, XPC

Weak evidence from PAR-CLIP, PMID 27292025 (6):
CEP97, CGNL1, CLPB, GLRX3, STX3, SURF2
